Atrazine Degradation

ModelSEED biochemistry holds 12 reactions in this class.

Broader classes: s-Triazine Degredation; Aromatic Compound Degradation; Degradation/Utilization/Assimilation

Pathways whose reactions all fall in this class (5):
- atrazine degradation I (aerobic) (4 reactions)
- atrazine degradation II (4 reactions)
- atrazine degradation III (3 reactions)
- cyanurate degradation (3 reactions)
- superpathway of atrazine degradation (7 reactions)